Inhibition, Feeding leads to Increased Mortality
Key event relationship 1056, AOP-Wiki
Upstream event: Inhibition, Feeding
Downstream event: Increased Mortality

Part of:
- Ionotropic gamma-aminobutyric acid receptor activation mediated neurotransmission inhibition leading to mortality (AOP 160)
- Glutamate-gated chloride channel activation leading to neurotransmission inhibition associated mortality (AOP 161)